ATP1A2 (Homo sapiens): relations recorded in Recon X
The pairs below are inferred automatically from reactions and complexes. Any citations are for those, not for the pair itself.

ATP1A2 catalyses a step that follows the step catalysed by CLTRN [PMID 8833915, 9159180, 10456317, 15632147, 18195088, 18400692 and 2 more]; RRM1 [PMID 1324004, 2206910, 8833915, 9159180, 10456317, 12719981 and 5 more]; RRM2 [PMID 1324004, 2206910, 8833915, 9159180, 10456317, 12719981 and 5 more]; RRM2B [PMID 1324004, 2206910, 8833915, 9159180, 10456317, 12719981 and 5 more]; SLC10A2 [PMID 2430951, 2477373, 2559024, 2838329, 6469982, 7592981 and 19 more]; SLC12A1 [PMID 2430951, 2477373, 2559024, 2838329, 7629105, 8640224 and 15 more]; SLC12A3 [PMID 2430951, 2477373, 2559024, 2838329, 8528245, 8670281 and 14 more]; SLC12A4 [PMID 2430951, 2477373, 2559024, 2838329, 8663127, 8798450 and 19 more]; SLC12A5 [PMID 2430951, 2477373, 2559024, 2838329, 8663127, 8798450 and 19 more]; SLC12A6 [PMID 2430951, 2477373, 2559024, 2838329, 8663127, 8798450 and 19 more]; SLC12A7 [PMID 2430951, 2477373, 2559024, 2838329, 8663127, 8798450 and 19 more]; SLC13A1 [PMID 2430951, 2477373, 2559024, 2838329, 8798450, 8833915 and 14 more]; SLC13A2 [PMID 2430951, 2477373, 2559024, 2838329, 8798450, 8833915 and 14 more]; SLC13A3 [PMID 2430951, 2477373, 2559024, 2838329, 8798450, 8833915 and 12 more]; SLC13A4 [PMID 2430951, 2477373, 2559024, 2838329, 8798450, 8833915 and 13 more]; SLC13A5 [PMID 2430951, 2477373, 2559024, 2838329, 8798450, 8833915 and 14 more]; SLC17A1 [PMID 2078500, 2430951, 2477373, 2559024, 2838329, 8288239 and 26 more]; SLC17A2 [PMID 8815811, 8833915, 9159180, 10456317, 12750889, 12759754 and 1 more]; SLC17A3 [PMID 8815811, 8833915, 9159180, 10456317, 12750889, 12759754 and 1 more]; SLC17A4 [PMID 8815811, 8833915, 9159180, 10456317, 12750889, 12759754 and 1 more]; SLC1A1 [PMID 2430951, 2477373, 2559024, 2838329, 7521911, 7791878 and 19 more]; SLC1A2 [PMID 2430951, 2477373, 2559024, 2838329, 7521911, 7791878 and 18 more]; SLC1A4 [PMID 8833915, 9159180, 10456317, 11824937, 14502423, 14530974]; SLC1A5 [PMID 8702519, 8833915, 9159180, 10456317, 14530974]; SLC1A6 [PMID 2430951, 2477373, 2559024, 2838329, 7521911, 7791878 and 18 more].
ATP1A2 catalyses a step that follows the step catalysed by SLC1A7 [PMID 2430951, 2477373, 2559024, 2838329, 7521911, 7791878 and 18 more]; SLC20A1 [PMID 2078500, 2430951, 2477373, 2559024, 2838329, 8041748 and 28 more]; SLC22A5 [PMID 2430951, 2477373, 2559024, 2838329, 8798450, 8833915 and 26 more]; SLC23A1 [PMID 2430951, 2477373, 2559024, 2838329, 8798450, 8833915 and 18 more]; SLC24A2 [PMID 2430951, 2477373, 2559024, 2838329, 8798450, 8833915 and 19 more]; SLC24A3 [PMID 2430951, 2477373, 2559024, 2838329, 8798450, 8833915 and 19 more]; SLC25A20 [PMID 8833915, 9159180, 10456317, 10823827]; SLC27A2 [PMID 8833915, 9159180, 10456317, 10479480, 12856180, 15522816]; SLC27A3 [PMID 8833915, 9159180, 9878842, 10456317, 12856180, 15522816]; SLC27A4 [PMID 8833915, 9159180, 9878842, 10456317, 12856180, 15522816]; SLC27A5 [PMID 8833915, 9159180, 10456317, 10479480, 12856180, 15522816]; SLC28A2 [PMID 2430951, 2477373, 2559024, 2838329, 8798450, 8833915 and 21 more]; SLC28A3 [PMID 2430951, 2477373, 2559024, 2838329, 8798450, 8833915 and 20 more]; SLC34A2 [PMID 2078500, 2430951, 2477373, 2559024, 2838329, 8288239 and 29 more]; SLC34A3 [PMID 2078500, 2430951, 2477373, 2559024, 2838329, 8288239 and 26 more]; SLC38A1 [PMID 1348489, 1376926, 2430951, 2477373, 2559024, 2838329 and 25 more]; SLC38A2 [PMID 1348489, 2430951, 2477373, 2559024, 2838329, 7534987 and 25 more]; SLC38A3 [PMID 2430951, 2477373, 2559024, 2838329, 8798450, 8833915 and 14 more]; SLC38A4 [PMID 1348489, 1376926, 7534987, 8833915, 8954799, 9159180 and 12 more]; SLC38A5 [PMID 2430951, 2477373, 2559024, 2838329, 8798450, 8833915 and 14 more]; SLC3A1 [PMID 8833915, 9159180, 10456317, 14770310]; SLC3A2 [PMID 1348489, 1376926, 2430951, 2477373, 2559024, 2838329 and 27 more]; SLC4A10 [PMID 2430951, 2477373, 2559024, 2838329, 8798450, 8833915 and 13 more]; SLC4A7 [PMID 8833915, 9159180, 10456317, 10993873, 11875267, 14722772]; SLC4A8 [PMID 2430951, 2477373, 2559024, 2838329, 8798450, 8833915 and 14 more].
ATP1A2 catalyses a step that follows the step catalysed by SLC5A1 [PMID 1372904, 1415574, 2430951, 2477373, 2490366, 2559024 and 35 more]; SLC5A10 [PMID 1372904, 1415574, 2430951, 2477373, 2559024, 2838329 and 20 more]; SLC5A11 [PMID 1372904, 2430951, 2477373, 2559024, 2838329, 7537337 and 19 more]; SLC5A12 [PMID 1372904, 1415574, 2430951, 2477373, 2559024, 2838329 and 20 more]; SLC5A2 [PMID 1372904, 1415574, 2430951, 2477373, 2559024, 2838329 and 24 more]; SLC5A3 [PMID 1372904, 1415574, 2430951, 2477373, 2490366, 2559024 and 30 more]; SLC5A5 [PMID 1372904, 2430951, 2477373, 2490366, 2559024, 2838329 and 25 more]; SLC5A7 [PMID 2430951, 2477373, 2559024, 2838329, 8798450, 8833915 and 13 more]; SLC5A9 [PMID 1372904, 1415574, 2430951, 2477373, 2559024, 2838329 and 24 more]; SLC6A1 [PMID 2387399, 2430951, 2477373, 2559024, 2838329, 7874447 and 15 more]; SLC6A11 [PMID 2387399, 2430951, 2477373, 2559024, 2838329, 7874447 and 17 more]; SLC6A12 [PMID 2430951, 2477373, 2559024, 2838329, 7589472, 7945388 and 15 more]; SLC6A13 [PMID 2387399, 2430951, 2477373, 2559024, 2838329, 7874447 and 15 more]; SLC6A14 [PMID 1348489, 1376926, 2430951, 2477373, 2559024, 2838329 and 30 more]; SLC6A2 [PMID 2008212, 2430951, 2477373, 2559024, 2838329, 8798450 and 13 more]; SLC6A20 [PMID 2430951, 2477373, 2559024, 2838329, 8798450, 8833915 and 15 more]; SLC6A3 [PMID 2430951, 2477373, 2559024, 2838329, 8798450, 8833915 and 12 more]; SLC6A4 [PMID 2430951, 2477373, 2559024, 2838329, 7681602, 8798450 and 14 more]; SLC6A5 [PMID 2430951, 2477373, 2559024, 2838329, 8183239, 8798450 and 14 more]; SLC6A6 [PMID 1324004, 2206910, 2430951, 2477373, 2559024, 2838329 and 18 more]; SLC6A7 [PMID 2430951, 2477373, 2559024, 2838329, 7651355, 7945388 and 14 more]; SLC6A8 [PMID 2430951, 2477373, 2559024, 2838329, 7945388, 7953292 and 14 more]; SLC7A1 [PMID 1348489, 1376926, 7534987, 8833915, 8954799, 9159180 and 12 more]; SLC7A2 [PMID 1348489, 1376926, 7534987, 8833915, 8954799, 9159180 and 12 more]; SLC7A3 [PMID 1348489, 1376926, 7534987, 8833915, 8954799, 9159180 and 12 more].
ATP1A2 catalyses a step that follows the step catalysed by SLC7A5 [PMID 8833915, 9159180, 10456317, 14770309, 14770310]; SLC7A6 [PMID 2430951, 2477373, 2559024, 2838329, 8798450, 8833915 and 16 more]; SLC7A7 [PMID 2430951, 2477373, 2559024, 2838329, 8798450, 8833915 and 15 more]; SLC7A9 [PMID 8833915, 9159180, 10456317, 12811560]; SLC8A2 [PMID 1374913, 2430951, 2477373, 2484986, 2559024, 2838329 and 16 more]; SLC9A1 [PMID 2430951, 2477373, 2536298, 2559024, 2581505, 2838329 and 20 more]; SLC9A2 [PMID 2430951, 2477373, 2536298, 2559024, 2581505, 2838329 and 20 more]; SLC9A3 [PMID 2430951, 2477373, 2536298, 2559024, 2581505, 2838329 and 20 more]; SLC9A4 [PMID 2430951, 2477373, 2536298, 2559024, 2581505, 2838329 and 20 more]; SLC9A7 [PMID 8833915, 9159180, 10456317, 11279194, 15522866]; SLC9A8 [PMID 8833915, 9159180, 10456317, 11279194, 15522866].
ATP1A2 catalyses a step that precedes the step catalysed by CLTRN [PMID 8833915, 9159180, 10456317, 15632147, 18195088, 18400692 and 2 more]; RRM1 [PMID 1324004, 2206910, 8833915, 9159180, 10456317, 12719981 and 5 more]; RRM2 [PMID 1324004, 2206910, 8833915, 9159180, 10456317, 12719981 and 5 more]; RRM2B [PMID 1324004, 2206910, 8833915, 9159180, 10456317, 12719981 and 5 more]; SLC10A2 [PMID 2430951, 2477373, 2559024, 2838329, 6469982, 7592981 and 19 more]; SLC12A1 [PMID 2430951, 2477373, 2559024, 2838329, 7629105, 8640224 and 17 more]; SLC12A3 [PMID 2430951, 2477373, 2559024, 2838329, 8528245, 8670281 and 16 more]; SLC12A4 [PMID 2430951, 2477373, 2559024, 2838329, 8663127, 8798450 and 19 more]; SLC12A5 [PMID 2430951, 2477373, 2559024, 2838329, 8663127, 8798450 and 19 more]; SLC12A6 [PMID 2430951, 2477373, 2559024, 2838329, 8663127, 8798450 and 20 more]; SLC12A7 [PMID 2430951, 2477373, 2559024, 2838329, 8663127, 8798450 and 19 more]; SLC13A1 [PMID 2430951, 2477373, 2559024, 2838329, 8798450, 8833915 and 14 more]; SLC13A2 [PMID 2430951, 2477373, 2559024, 2838329, 8798450, 8833915 and 14 more]; SLC13A3 [PMID 2430951, 2477373, 2559024, 2838329, 8798450, 8833915 and 12 more]; SLC13A4 [PMID 2430951, 2477373, 2559024, 2838329, 8798450, 8833915 and 13 more]; SLC13A5 [PMID 2430951, 2477373, 2559024, 2838329, 8798450, 8833915 and 14 more]; SLC17A1 [PMID 2078500, 2430951, 2477373, 2559024, 2838329, 8288239 and 26 more]; SLC17A2 [PMID 8815811, 8833915, 9159180, 10456317, 12750889, 12759754 and 1 more]; SLC17A3 [PMID 8815811, 8833915, 9159180, 10456317, 12750889, 12759754 and 1 more]; SLC17A4 [PMID 8815811, 8833915, 9159180, 10456317, 12750889, 12759754 and 1 more]; SLC1A1 [PMID 2430951, 2477373, 2559024, 2838329, 7521911, 7791878 and 22 more]; SLC1A2 [PMID 2430951, 2477373, 2559024, 2838329, 7521911, 7791878 and 18 more]; SLC1A4 [PMID 8833915, 9159180, 10456317, 11824937, 14502423, 14530974]; SLC1A5 [PMID 8702519, 8833915, 9159180, 10456317, 14530974]; SLC1A6 [PMID 2430951, 2477373, 2559024, 2838329, 7521911, 7791878 and 18 more].
ATP1A2 catalyses a step that precedes the step catalysed by SLC1A7 [PMID 2430951, 2477373, 2559024, 2838329, 7521911, 7791878 and 18 more]; SLC20A1 [PMID 2078500, 2430951, 2477373, 2559024, 2838329, 8041748 and 28 more]; SLC22A5 [PMID 2430951, 2477373, 2559024, 2838329, 8798450, 8833915 and 31 more]; SLC23A1 [PMID 2430951, 2477373, 2559024, 2838329, 8798450, 8833915 and 18 more]; SLC24A2 [PMID 2430951, 2477373, 2559024, 2838329, 8798450, 8833915 and 19 more]; SLC24A3 [PMID 2430951, 2477373, 2559024, 2838329, 8798450, 8833915 and 19 more]; SLC25A20 [PMID 8833915, 9159180, 10456317, 10823827]; SLC27A2 [PMID 8833915, 9159180, 10456317, 10479480, 12856180, 15522816]; SLC27A3 [PMID 8833915, 9159180, 9878842, 10456317, 12856180, 15522816]; SLC27A4 [PMID 8833915, 9159180, 9878842, 10456317, 12856180, 15522816]; SLC27A5 [PMID 8833915, 9159180, 10456317, 10479480, 12856180, 15522816]; SLC28A2 [PMID 2430951, 2477373, 2559024, 2838329, 8798450, 8833915 and 21 more]; SLC28A3 [PMID 2430951, 2477373, 2559024, 2838329, 8798450, 8833915 and 20 more]; SLC34A2 [PMID 2078500, 2430951, 2477373, 2559024, 2838329, 8288239 and 32 more]; SLC34A3 [PMID 2078500, 2430951, 2477373, 2559024, 2838329, 8288239 and 28 more]; SLC38A1 [PMID 1348489, 1376926, 2430951, 2477373, 2559024, 2838329 and 25 more]; SLC38A2 [PMID 1348489, 2430951, 2477373, 2559024, 2838329, 7534987 and 25 more]; SLC38A3 [PMID 2430951, 2477373, 2559024, 2838329, 8798450, 8833915 and 14 more]; SLC38A4 [PMID 1348489, 1376926, 7534987, 8833915, 8954799, 9159180 and 12 more]; SLC38A5 [PMID 2430951, 2477373, 2559024, 2838329, 8798450, 8833915 and 14 more]; SLC3A1 [PMID 8833915, 9159180, 10456317, 14770310]; SLC3A2 [PMID 1348489, 1376926, 2430951, 2477373, 2559024, 2838329 and 31 more]; SLC4A10 [PMID 2430951, 2477373, 2559024, 2838329, 8798450, 8833915 and 13 more]; SLC4A7 [PMID 8833915, 9159180, 10456317, 10993873, 11875267, 14722772]; SLC4A8 [PMID 2430951, 2477373, 2559024, 2838329, 8798450, 8833915 and 14 more].
ATP1A2 catalyses a step that precedes the step catalysed by SLC5A1 [PMID 1372904, 1415574, 2430951, 2477373, 2490366, 2559024 and 37 more]; SLC5A10 [PMID 1372904, 1415574, 2430951, 2477373, 2559024, 2838329 and 20 more]; SLC5A11 [PMID 1372904, 2430951, 2477373, 2559024, 2838329, 7537337 and 19 more]; SLC5A12 [PMID 1372904, 1415574, 2430951, 2477373, 2559024, 2838329 and 20 more]; SLC5A2 [PMID 1372904, 1415574, 2430951, 2477373, 2559024, 2838329 and 25 more]; SLC5A3 [PMID 1372904, 1415574, 2430951, 2477373, 2490366, 2559024 and 30 more]; SLC5A5 [PMID 1372904, 2430951, 2477373, 2490366, 2559024, 2838329 and 28 more]; SLC5A7 [PMID 2430951, 2477373, 2559024, 2838329, 8798450, 8833915 and 14 more]; SLC5A9 [PMID 1372904, 1415574, 2430951, 2477373, 2559024, 2838329 and 24 more]; SLC6A1 [PMID 2387399, 2430951, 2477373, 2559024, 2838329, 7874447 and 15 more]; SLC6A11 [PMID 2387399, 2430951, 2477373, 2559024, 2838329, 7874447 and 17 more]; SLC6A12 [PMID 2430951, 2477373, 2559024, 2838329, 7589472, 7945388 and 15 more]; SLC6A13 [PMID 2387399, 2430951, 2477373, 2559024, 2838329, 7874447 and 15 more]; SLC6A14 [PMID 1348489, 1376926, 2430951, 2477373, 2559024, 2838329 and 32 more]; SLC6A2 [PMID 2008212, 2430951, 2477373, 2559024, 2838329, 8798450 and 14 more]; SLC6A20 [PMID 2430951, 2477373, 2559024, 2838329, 8798450, 8833915 and 16 more]; SLC6A3 [PMID 2430951, 2477373, 2559024, 2838329, 8798450, 8833915 and 14 more]; SLC6A4 [PMID 2430951, 2477373, 2559024, 2838329, 7681602, 8798450 and 14 more]; SLC6A5 [PMID 2430951, 2477373, 2559024, 2838329, 8183239, 8798450 and 15 more]; SLC6A6 [PMID 1324004, 2206910, 2430951, 2477373, 2559024, 2838329 and 18 more]; SLC6A7 [PMID 2430951, 2477373, 2559024, 2838329, 7651355, 7945388 and 14 more]; SLC6A8 [PMID 2430951, 2477373, 2559024, 2838329, 7945388, 7953292 and 14 more]; SLC7A1 [PMID 1348489, 1376926, 7534987, 8833915, 8954799, 9159180 and 12 more]; SLC7A2 [PMID 1348489, 1376926, 7534987, 8833915, 8954799, 9159180 and 12 more]; SLC7A3 [PMID 1348489, 1376926, 7534987, 8833915, 8954799, 9159180 and 12 more].
ATP1A2 catalyses a step that precedes the step catalysed by SLC7A5 [PMID 8833915, 9159180, 10456317, 14770309, 14770310]; SLC7A6 [PMID 2430951, 2477373, 2559024, 2838329, 8798450, 8833915 and 16 more]; SLC7A7 [PMID 2430951, 2477373, 2559024, 2838329, 8798450, 8833915 and 19 more]; SLC7A9 [PMID 8833915, 9159180, 10456317, 12811560]; SLC8A2 [PMID 1374913, 2430951, 2477373, 2484986, 2559024, 2838329 and 16 more]; SLC9A1 [PMID 2430951, 2477373, 2536298, 2559024, 2581505, 2838329 and 20 more]; SLC9A2 [PMID 2430951, 2477373, 2536298, 2559024, 2581505, 2838329 and 20 more]; SLC9A3 [PMID 2430951, 2477373, 2536298, 2559024, 2581505, 2838329 and 20 more]; SLC9A4 [PMID 2430951, 2477373, 2536298, 2559024, 2581505, 2838329 and 20 more]; SLC9A7 [PMID 8833915, 9159180, 10456317, 11279194, 15522866]; SLC9A8 [PMID 8833915, 9159180, 10456317, 11279194, 15522866].
ATP1A2 controls transport of the chemical Sodium [PMID 8833915, 9159180, 10456317]; potassium(1+) [PMID 2430951, 2477373, 2559024, 2838329, 8798450, 8833915 and 10 more].
ATP1A2 is in a complex with ATP1B1; ATP1B2; ATP1B4.